Pathway figure: Sleep Disturbance and Kynurenine Metabolism in Depression
Paper: Sleep Disturbance and Kynurenine Metabolism in Depression. Hyong Jin Cho, et al. J Psychosom Res. ;99:1-7. PMC5526094, F1

Caption: Each box represents a metabolite resulting from the oxidation of tryptophan. Putative neurotoxic metabolites are colored red whereas KynA, which is putatively neuroprotective, is colored green. The black italicized text shows the enzymes that catalyze each step in the metabolic pathway.
